N-Methylputrescine (cpd01766) in ModelSEED biochemistry

formula C5H16N2, charge 2, mass 104.0; SMILES C[NH2+]CCCC[NH3+]; InChIKey RMIVMBYMDISYFZ-UHFFFAOYSA-P

Synonyms: (4-azaniumylbutyl)(methyl)azanium; N-methylbutane-1,4-diaminium; N-methylputrescinium dication

KEGG C02723; MetaCyc CPD-394; ChEBI 58039; BiGG nmptrc

Formed in:
- S-Adenosyl-L-methionine + Putrescine <=> S-Adenosyl-homocysteine + H+ + N-Methylputrescine (rxn00854, EC 2.1.1.53)
Consumed in:
- O2 + N-Methylputrescine => NH3 + H2O2 + 1-Methylpyrrolinium (rxn02828, EC 1.4.3.21)
- H2O + O2 + N-Methylputrescine => NH3 + H2O2 + 4-Methylaminobutanal (rxn03639, EC 1.4.3.21, 1.4.3.22)